Candidate Homo sapiens genes, from OCR of the figure and alias matching: COP1, ATE1, ERF, VIT, UBR1

Caption: Regulation of NO production and effects of NO on hypoxia sensing and response. In plants, NR catalyzes the first step of NO biosynthesis turning nitrate into nitrite. Nitrite can then be reduced to NO by NR, NI-NOR, XOR, and complexes III and IV of the mitochondrial electron transport chain. The latter results from the use of nitrite as a terminal electron acceptor (i.e., the nitrite-phytoglobin (PGB) cycle). In mammals, eNOS produces NO via oxidative or reductive mechanisms depending on the oxygen level. XOR is also capable of reducing nitrite to NO, as is complex III of the mitochondrial electron transport chain. NR and eNOS activity and their stability are regulated directly and indirectly by phosphorylation and ubiquitination. NR is also regulated by SUMO. In both plants and mammals, the N-degron pathway acts as a sensor of NO. In mammals, NO also affects the HIF-dependent oxygen-sensing pathway. Solid lines: confirmed pathways/interactions; dashed lines: proposed pathways/interactions.
Paper: Lessons from Comparison of Hypoxia Signaling in Plants and Mammals. Catherine M. Doorly, et al. Plants (Basel). 2021 May;10(5):993. PMC8157222, F2
Pathway figure: Lessons from Comparison of Hypoxia Signaling in Plants and Mammals
